MNXR95580: AGPAT1 16 0 16 0

Reaction: hexadecanoyl-CoA + Alpha hs 16 0 = Phosphatidic acid (homo sapiens, C16:0, C16:0) + CoA
Not balanced or not checked.
Compounds:
- hexadecanoyl-CoA (MNXM1106160; chebi:57379), C37H62N7O17P3S, charge -4, SMILES CCCCCCCCCCCCCCCC(=O)SCCNC(=O)CCNC(=O)[C@H](O)C(C)(C)COP(=O)([O-])OP(=O)([O-])OC[C@H]1O[C@@H](N2C=NC3=C2N=CN=C3N)[C@H](O)[C@@H]1OP(=O)([O-])[O-]
- Alpha hs 16 0 (MNXM146361; biggM:alpha_hs_16_0)
- Phosphatidic acid (homo sapiens, C16:0, C16:0) (MNXM146428; biggM:pa_hs_16_0_16_0)
- CoA (MNXM727276; chebi:57287), C21H32N7O16P3S, charge -4, SMILES CC(C)(COP(=O)([O-])OP(=O)([O-])OC[C@H]1O[C@@H](N2C=NC3=C2N=CN=C3N)[C@H](O)[C@@H]1OP(=O)([O-])[O-])[C@@H](O)C(=O)NCCC(=O)NCCS

The same reaction in each source database:
- BiGG AGPAT1_16_0_16_0 (AGPAT1 16 0 16 0): Coenzyme A + Phosphatidic acid (homo sapiens, C16:0, C16:0) = Palmitoyl-CoA (n-C16:0CoA) + Alpha hs 16 0[c]
